Pathway figure: AAE influence on HuH7 metabolome
Paper: A Boost in Mitochondrial Activity Underpins the Cholesterol-Lowering Effect of Annurca Apple Polyphenols on Hepatic Cells. Eduardo Sommella, et al. Nutrients. 2019 Jan;11(1):163. PMC6356966, F3
Automatic matches of the figure's words to Homo sapiens gene names (unchecked): THRA, TYRP1, THRB, AKR1B10

Caption: AAE influence on HuH7 metabolome. Schematic cartoon depicting some of the metabolic reactions positively (green boxes) or negatively (red boxes) affected by AAE in HuH7 cells. Red and green arrowheads indicate reactions halted or stimulated by AAE, respectively. Orange and green dots indicate metabolites whose intracellular levels resulted to be decreased or increased by treatment with AAE, respectively. (PPP, phosphate pentose pathway; CDCA, chenodeoxycholic acid; FA, fatty acids; PM lipids; plasma membrane lipids; GSH, reduced glutathione; Leu, leucine; Trp, tryptophan; Thr, threonine; Cys, cysteine; Gly, glycine; Lys, lysine; His, histidine; Pro, proline; alpha-GPC, glyceryl phosphoryl choline).
